Organism: Homo sapiens

Receptors in cell-cell communication lists:
- SDC1 (Syndecan-1): listed by CellChatDB (via LIANA), CellChatDB v2, LIANA consensus, NicheNet v2, OmniPath ligrecextra; TENASCIN signalling; ecm-receptor; KEGG: hsa04512; stimulation
- ITGA2B+ITGB3: listed by CellChatDB (via LIANA), CellChatDB v2, LIANA consensus, OmniPath ligrecextra; TENASCIN signalling; ecm-receptor; KEGG: hsa04512
- ITGA8+ITGB1: listed by CellChatDB (via LIANA), CellChatDB v2, LIANA consensus, OmniPath ligrecextra; TENASCIN signalling; ecm-receptor; KEGG: hsa04512
- ITGA9+ITGB1: listed by CellChatDB (via LIANA), CellChatDB v2, LIANA consensus, OmniPath ligrecextra; TENASCIN signalling; ecm-receptor; KEGG: hsa04512
- ITGAV+ITGB3: listed by CellChatDB (via LIANA), CellChatDB v2, LIANA consensus, OmniPath ligrecextra; TENASCIN signalling; ecm-receptor; KEGG: hsa04512
- ITGAV+ITGB6: listed by CellChatDB (via LIANA), CellChatDB v2, LIANA consensus, OmniPath ligrecextra; TENASCIN signalling; ecm-receptor; KEGG: hsa04512
- SDC4 (Syndecan-4): listed by CellChatDB (via LIANA), CellChatDB v2, NicheNet v2, OmniPath ligrecextra; TENASCIN signalling; ecm-receptor; KEGG: hsa04512; stimulation
- ITGA2B (Integrin alpha-IIb): listed by NicheNet v2
- ITGA8 (Integrin alpha-8): listed by NicheNet v2
- ITGA9 (Integrin alpha-9): listed by NicheNet v2
- ITGAV (Integrin alpha-V): listed by NicheNet v2
- ITGB1 (Integrin beta-1): listed by NicheNet v2
- ITGB3 (Integrin beta-3): listed by NicheNet v2
- ITGB6 (Integrin beta-6): listed by NicheNet v2

Ligand: TNXB
Protein name: Tenascin-X